# Nipah virus infection
KEGG disease H01539
Category: Viral infectious disease

Nipah virus (NiV) is an enveloped, single-stranded negative sense RNA virus that is a prototype member of the genus Henipavirus in the family Paramyxoviridae. NiV is a zoonotic virus that emerged in Malaysia and Singapore in 1998-1999 causing a large outbreak of encephalitis with high mortality in people and also respiratory disease in pigs which served as amplifying hosts. The known natural reservoir hosts of NiV are several species of pteropid fruit bats.

Pathogens:
Nipah virus

Parent group:
Henipavirus infection

Classification:
Human diseases in ICD-11 classification > 01 Certain infectious or parasitic diseases > Certain zoonotic viral diseases > 1D63  Henipavirus encephalitis
Genome-based classification of infectious diseases > Viral infections > Infections caused by -ssRNA viruses
Infectious diseases by law in Japan [br08406.html]
Specified pathogens by law in Japan [br08416.html]

Cross-references:
ICD-11: 1D63
MeSH: D045464

References:
Broder CC et al. Hendra virus and Nipah virus animal vaccines. Vaccine 34:3525-34 (2016) doi:10.1016/j.vaccine.2016.03.075
